Organism: Mus musculus
Source: PhosphoSitePlus kinase-substrate dataset
Notation: residue and position, then seven residues on each side, with modifiable residues in lower case

Substrates (2):
- Prm1 (protamine 1): S9 ARYRCCRsKSRSRCR in Protamine_P1 (in vivo and in vitro); S43 RCCRRRRsYTIRCKK in Protamine_P1 (in vivo and in vitro)
- Prm2 (protamine 2): S69 RIHKRRRsCRRRRRH in Protamine_P2 (in vitro); S8 MVRYRMRsPsEGPHQ in Protamine_P2 (in vitro); S10 RYRMRsPsEGPHQGP in Protamine_P2 (in vitro); S56 HHRHRRCsRKRLHRI in Protamine_P2 (in vitro)

Kinase: Srpk1 (serine/arginine-rich protein specific kinase 1)
